pyruvate fermentation to acetate and lactate I (P41-PWY)

Organism: Pseudomonas aeruginosa PAO1
Source: PAMDB

Proteins:
L-lactate dehydrogenase [cytochrome] (lldD, PA4771); dihydrolipoamide dehydrogenase 3 LPD-3 (lpd3, PA4829); Dihydrolipoyllysine-residue acetyltransferase component of pyruvate dehydrogenase complex (aceF, PA5016); Acetate kinase (ackA, PA0836); L-lactate dehydrogenase (lldA, PA2382); probable pyruvate dehydrogenase E1 component, alpha subunit (PA3417); probable pyruvate dehydrogenase E1 component, beta chain (PA3416)

Metabolites:
Hydrogen ion; ADP; ATP; NADH; NAD+; phosphate; coenzyme A; Carbon dioxide; acetate; acetyl-CoA; pyruvate; (S)-lactate; acetyl phosphate